CYP11A1 deficiency in steroid hormone biosynthesis
KEGG network element N00764, Homo sapiens
Type: Variant

Definition:
Cholesterol -- CYP11A1* // Pregnenolone -- HSD3B1/2 -> Progesterone

Steps:
(1) The mutant CYP11A1* fails to convert Cholesterol to Pregnenolone.
(2) Downstream of the block: Pregnenolone is converted or moved to Progesterone by HSD3B1/2 (HSD3B1, HSD3B2).

Variants:
* 1583v1 (CYP11A1*)  CYP11A1 deficiency

Metabolites:
* Cholesterol (C00187)
* Pregnenolone (C01953)
* Progesterone (C00410)

Genes:
* CYP11A1; cytochrome P450 family 11 subfamily A member 1 (GeneID 1583)
* HSD3B1; hydroxy-delta-5-steroid dehydrogenase, 3 beta- and steroid delta-isomerase 1 (GeneID 3283)
* HSD3B2; hydroxy-delta-5-steroid dehydrogenase, 3 beta- and steroid delta-isomerase 2 (GeneID 3284)

Network maps:
* Steroid hormone biosynthesis (nt06019)

Diseases:
* Adrenal insufficiency, congenital, with 46XY sex reversal, partial or complete (H02314)

References:
* al Kandari H et al. Homozygous mutation of P450 side-chain cleavage enzyme gene (CYP11A1) in 46, XY patient with adrenal insufficiency, complete sex reversal, and agenesis of corpus callosum. J Clin Endocrinol Metab 91:2821-6 (2006) doi:10.1210/jc.2005-2230
